2-hydroxyisobutyric acid
Salmo salar, Comparative Toxicogenomics Database, MeSH C008039

Effects on cell and tissue processes:
- [Dichlorodiphenyl Dichloroethylene affects regulation of cellular amino acid metabolic process] which results in decreased abundance of 2-hydroxyisobutyric acid, in Hepatocytes, Cells, Cultured (PMID 29148584)
